Organism: Aspergillus terreus (strain NIH 2624 / FGSC A1156)

Member: Probable NAD(P)H-dependent D-xylose reductase xyrA, gene xyrA, UniProt Q0CUL0, EC 1.1.1.430, 1.1.1.431
  D-xylose + NADH + H(+) => xylitol + NAD(+) [RHEA:27441]
  D-xylose + NADPH + H(+) => xylitol + NADP(+) [RHEA:27445]
  Function: Catalyzes the initial reaction in the xylose utilization pathway by reducing D-xylose into xylitol. Xylose is a major component of hemicelluloses such as xylan. Most fungi utilize D-xylose via three enzymatic reactions, xylose reductase (XR), xylitol dehydrogenase (XDH), and xylulokinase, to form xylulose 5-phosphate, which enters pentose phosphate pathway.
  Evidence for the pathway: by similarity

Pathway: D-xylose degradation (carbohydrate metabolism) in Aspergillus terreus (strain NIH 2624 / FGSC A1156).
